beta-Alanine
Organism: Homo sapiens

Receptors in cell-cell communication lists:
- MRGPRD (Mas-related G protein-coupled receptor member D): listed by MEBOCOST, MetaLinksDB; metabolite receptor; metabolite activation
- GLRA1 (Glycine receptor subunit alpha-1): listed by MetaLinksDB; metabolite activation; score 800
- GLRA2 (Glycine receptor subunit alpha-2): listed by MetaLinksDB; metabolite activation; score 800
- GLRA3 (Glycine receptor subunit alpha-3): listed by MetaLinksDB; metabolite activation; score 800
- GLRB (Glycine receptor subunit beta): listed by MetaLinksDB; metabolite activation; score 819